SEED subsystem: Purine conversions

A scenario is the conversion of a defined substrate into a defined product. Each reaction list is pooled over the scenarios named above it and their alternative paths, so a single conversion may use only some of its reactions.

Scenario: AMP to ADP
  H2O + ATP => PPi + AMP + H+ (EC 3.6.1.8)
  ATP + AMP <=> 2 ADP (EC 2.7.4.3)
  ATP + GDP <=> ADP + GTP (EC 2.7.4.6)
  GTP + L-Aspartate + IMP <=> Phosphate + GDP + 2 H+ + Adenylosuccinate (EC 6.3.4.4)
  Adenylosuccinate <=> AMP + Fumarate (EC 4.3.2.2)
  H2O + 3'-AMP <=> Phosphate + Adenosine (EC 3.1.3.6)
  ATP + Adenosine <=> ADP + AMP + H+ (EC 2.7.1.20, 2.7.1.74)
  H2O + dGTP <=> Deoxyguanosine + Triphosphate (EC 3.1.5.1)
  ATP + Deoxyguanosine <=> ADP + H+ + dGMP (EC 2.7.1.113)
  H2O + dGMP => Phosphate + Deoxyguanosine (EC 3.1.3.5)
  Phosphate + Deoxyguanosine <=> Guanine + deoxyribose-1-phosphate (EC 2.4.2.1, 2.4.2.4)
  H2O + H+ + Guanine <=> NH3 + XAN (EC 3.5.4.3)
  PPi + XMP <=> PRPP + XAN (EC 2.4.2.22, 2.4.2.8)
  PPi + IMP <=> PRPP + HYXN (EC 2.4.2.8)
  PPi + GMP <=> PRPP + Guanine (EC 2.4.2.22, 2.4.2.7, 2.4.2.8)
  H2O + Guanosine <=> D-Ribose + Guanine (EC 3.2.2.1, 3.2.2.8)
  H2O + Adenosine <=> D-Ribose + Adenine (EC 3.2.2.1, 3.2.2.7, 3.2.2.8)
  H2O + H+ + Adenine => NH3 + HYXN (EC 3.5.4.2)
  H2O + Inosine <=> D-Ribose + HYXN (EC 3.2.2.1, 3.2.2.2, 3.2.2.8)
  Phosphate + Inosine <=> HYXN + Ribose 1-phosphate (EC 2.4.2.1, 2.4.2.15)
  Phosphate + Adenosine <=> Adenine + Ribose 1-phosphate (EC 2.4.2.1)
  Phosphate + Guanosine <=> Guanine + Ribose 1-phosphate (EC 2.4.2.1, 2.4.2.15)
  Phosphate + Xanthosine <=> XAN + Ribose 1-phosphate (EC 2.4.2.-, 2.4.2.1)
  H2O + Xanthosine <=> D-Ribose + XAN (EC 3.2.2.1, 3.2.2.8)
  H2O + Gp <=> Phosphate + Guanosine (EC 3.1.3.6)
  ATP + Guanosine <=> ADP + H+ + GMP (EC 2.7.1.73)
  ATP + GMP <=> ADP + GDP (EC 2.7.4.8)
  H2O + IMP <=> Phosphate + Inosine (EC 3.1.3.5, 3.1.3.99)
  ATP + Inosine <=> ADP + H+ + IMP (EC 2.7.1.73)
  H2O + NAD + IMP <=> NADH + H+ + XMP (EC 1.1.1.205)
  ATP + NH3 + XMP => PPi + AMP + 2 H+ + GMP (EC 6.3.4.1, 6.3.5.2)
  H2O + GMP <=> Phosphate + Guanosine (EC 3.1.3.5)
  NADP + NH3 + IMP => NADPH + 2 H+ + GMP (EC 1.6.6.8, 1.7.1.7)
  H2O + ATP + L-Glutamine + XMP => PPi + AMP + L-Glutamate + 2 H+ + GMP (EC 6.3.5.2)
  ATP + dAMP <=> ADP + dADP (EC 2.7.4.11, 2.7.4.3)
  H2O + H+ + Adenosine => NH3 + Inosine (EC 3.5.4.4)
  H2O + dAMP => Phosphate + Deoxyadenosine (EC 3.1.3.5)
  ATP + Deoxyadenosine <=> ADP + H+ + dAMP (EC 2.7.1.76)
  ATP + dGMP <=> ADP + dGDP (EC 2.7.4.12, 2.7.4.8)
  H2O + H+ + Deoxyadenosine => NH3 + Deoxyinosine (EC 3.5.4.4)
  Phosphate + Deoxyinosine <=> HYXN + deoxyribose-1-phosphate (EC 2.4.2.1, 2.4.2.4)
  Phosphate + Deoxyadenosine <=> Adenine + deoxyribose-1-phosphate (EC 2.4.2.1)
  H2O + XMP <=> Phosphate + Xanthosine (EC 3.1.3.5)

Scenario: AMP to Hypoxanthine (14 paths)
  ATP + AMP <=> 2 ADP (EC 2.7.4.3)
  H2O + AMP => ribose-5-phosphate + Adenine (EC 3.2.2.4)
  H2O + H+ + Adenine => NH3 + HYXN (EC 3.5.4.2)
  PPi + IMP <=> PRPP + HYXN (EC 2.4.2.8)
  PPi + AMP <=> PRPP + Adenine (EC 2.4.2.7, 2.4.2.8)
  PPi + GMP <=> PRPP + Guanine (EC 2.4.2.22, 2.4.2.7, 2.4.2.8)
  H2O + H+ + Guanine <=> NH3 + XAN (EC 3.5.4.3)
  PPi + XMP <=> PRPP + XAN (EC 2.4.2.22, 2.4.2.8)
  H2O + Xanthosine <=> D-Ribose + XAN (EC 3.2.2.1, 3.2.2.8)
  H2O + Adenosine <=> D-Ribose + Adenine (EC 3.2.2.1, 3.2.2.7, 3.2.2.8)
  Phosphate + Adenosine <=> Adenine + Ribose 1-phosphate (EC 2.4.2.1)
  Phosphate + Inosine <=> HYXN + Ribose 1-phosphate (EC 2.4.2.1, 2.4.2.15)
  H2O + Inosine <=> D-Ribose + HYXN (EC 3.2.2.1, 3.2.2.2, 3.2.2.8)
  H2O + Guanosine <=> D-Ribose + Guanine (EC 3.2.2.1, 3.2.2.8)
  Phosphate + Deoxyguanosine <=> Guanine + deoxyribose-1-phosphate (EC 2.4.2.1, 2.4.2.4)
  Phosphate + Guanosine <=> Guanine + Ribose 1-phosphate (EC 2.4.2.1, 2.4.2.15)
  Phosphate + Xanthosine <=> XAN + Ribose 1-phosphate (EC 2.4.2.-, 2.4.2.1)
  H2O + AMP => Phosphate + Adenosine (EC 3.1.3.5)
  ATP + Adenosine <=> ADP + AMP + H+ (EC 2.7.1.20, 2.7.1.74)
  ATP + GDP <=> ADP + GTP (EC 2.7.4.6)
  GTP + L-Aspartate + IMP <=> Phosphate + GDP + 2 H+ + Adenylosuccinate (EC 6.3.4.4)
  Adenylosuccinate <=> AMP + Fumarate (EC 4.3.2.2)
  H2O + NAD + IMP <=> NADH + H+ + XMP (EC 1.1.1.205)
  ATP + NH3 + XMP => PPi + AMP + 2 H+ + GMP (EC 6.3.4.1, 6.3.5.2)
  ATP + GMP <=> ADP + GDP (EC 2.7.4.8)
  NADP + NH3 + IMP => NADPH + 2 H+ + GMP (EC 1.6.6.8, 1.7.1.7)
  H2O + GMP <=> Phosphate + Guanosine (EC 3.1.3.5)
  ATP + Guanosine <=> ADP + H+ + GMP (EC 2.7.1.73)
  H2O + 3'-AMP <=> Phosphate + Adenosine (EC 3.1.3.6)
  H2O + H+ + Adenosine => NH3 + Inosine (EC 3.5.4.4)
  H2O + dGTP <=> Deoxyguanosine + Triphosphate (EC 3.1.5.1)
  ATP + Deoxyguanosine <=> ADP + H+ + dGMP (EC 2.7.1.113)
  H2O + dGMP => Phosphate + Deoxyguanosine (EC 3.1.3.5)
  H2O + Gp <=> Phosphate + Guanosine (EC 3.1.3.6)
  H2O + ATP + L-Glutamine + XMP => PPi + AMP + L-Glutamate + 2 H+ + GMP (EC 6.3.5.2)
  ATP + dAMP <=> ADP + dADP (EC 2.7.4.11, 2.7.4.3)
  H2O + dAMP => Phosphate + Deoxyadenosine (EC 3.1.3.5)
  ATP + Deoxyadenosine <=> ADP + H+ + dAMP (EC 2.7.1.76)
  ATP + dGMP <=> ADP + dGDP (EC 2.7.4.12, 2.7.4.8)
  H2O + H+ + Deoxyadenosine => NH3 + Deoxyinosine (EC 3.5.4.4)
  Phosphate + Deoxyinosine <=> HYXN + deoxyribose-1-phosphate (EC 2.4.2.1, 2.4.2.4)
  H2O + XMP <=> Phosphate + Xanthosine (EC 3.1.3.5)

Scenario: Adenine to AMP (2 paths)
  H2O + ATP => PPi + AMP + H+ (EC 3.6.1.8)
  ATP + AMP <=> 2 ADP (EC 2.7.4.3)
  H2O + AMP => ribose-5-phosphate + Adenine (EC 3.2.2.4)
  PPi + AMP <=> PRPP + Adenine (EC 2.4.2.7, 2.4.2.8)
  PPi + IMP <=> PRPP + HYXN (EC 2.4.2.8)
  PPi + GMP <=> PRPP + Guanine (EC 2.4.2.22, 2.4.2.7, 2.4.2.8)
  H2O + H+ + Guanine <=> NH3 + XAN (EC 3.5.4.3)
  PPi + XMP <=> PRPP + XAN (EC 2.4.2.22, 2.4.2.8)
  H2O + Xanthosine <=> D-Ribose + XAN (EC 3.2.2.1, 3.2.2.8)
  H2O + Adenosine <=> D-Ribose + Adenine (EC 3.2.2.1, 3.2.2.7, 3.2.2.8)
  Phosphate + Adenosine <=> Adenine + Ribose 1-phosphate (EC 2.4.2.1)
  Phosphate + Inosine <=> HYXN + Ribose 1-phosphate (EC 2.4.2.1, 2.4.2.15)
  H2O + Inosine <=> D-Ribose + HYXN (EC 3.2.2.1, 3.2.2.2, 3.2.2.8)
  H2O + Guanosine <=> D-Ribose + Guanine (EC 3.2.2.1, 3.2.2.8)
  Phosphate + Deoxyguanosine <=> Guanine + deoxyribose-1-phosphate (EC 2.4.2.1, 2.4.2.4)
  Phosphate + Guanosine <=> Guanine + Ribose 1-phosphate (EC 2.4.2.1, 2.4.2.15)
  Phosphate + Xanthosine <=> XAN + Ribose 1-phosphate (EC 2.4.2.-, 2.4.2.1)
  H2O + AMP => Phosphate + Adenosine (EC 3.1.3.5)
  ATP + Adenosine <=> ADP + AMP + H+ (EC 2.7.1.20, 2.7.1.74)
  ATP + GDP <=> ADP + GTP (EC 2.7.4.6)
  GTP + L-Aspartate + IMP <=> Phosphate + GDP + 2 H+ + Adenylosuccinate (EC 6.3.4.4)
  Adenylosuccinate <=> AMP + Fumarate (EC 4.3.2.2)
  H2O + 3'-AMP <=> Phosphate + Adenosine (EC 3.1.3.6)
  H2O + dGTP <=> Deoxyguanosine + Triphosphate (EC 3.1.5.1)
  ATP + Deoxyguanosine <=> ADP + H+ + dGMP (EC 2.7.1.113)
  H2O + dGMP => Phosphate + Deoxyguanosine (EC 3.1.3.5)
  H2O + Gp <=> Phosphate + Guanosine (EC 3.1.3.6)
  ATP + Guanosine <=> ADP + H+ + GMP (EC 2.7.1.73)
  ATP + GMP <=> ADP + GDP (EC 2.7.4.8)
  H2O + IMP <=> Phosphate + Inosine (EC 3.1.3.5, 3.1.3.99)
  ATP + Inosine <=> ADP + H+ + IMP (EC 2.7.1.73)
  H2O + NAD + IMP <=> NADH + H+ + XMP (EC 1.1.1.205)
  ATP + NH3 + XMP => PPi + AMP + 2 H+ + GMP (EC 6.3.4.1, 6.3.5.2)
  H2O + GMP <=> Phosphate + Guanosine (EC 3.1.3.5)
  NADP + NH3 + IMP => NADPH + 2 H+ + GMP (EC 1.6.6.8, 1.7.1.7)
  H2O + ATP + L-Glutamine + XMP => PPi + AMP + L-Glutamate + 2 H+ + GMP (EC 6.3.5.2)
  ATP + dAMP <=> ADP + dADP (EC 2.7.4.11, 2.7.4.3)
  H2O + dAMP => Phosphate + Deoxyadenosine (EC 3.1.3.5)
  ATP + Deoxyadenosine <=> ADP + H+ + dAMP (EC 2.7.1.76)
  ATP + dGMP <=> ADP + dGDP (EC 2.7.4.12, 2.7.4.8)
  H2O + H+ + Deoxyadenosine => NH3 + Deoxyinosine (EC 3.5.4.4)
  Phosphate + Deoxyinosine <=> HYXN + deoxyribose-1-phosphate (EC 2.4.2.1, 2.4.2.4)
  H2O + XMP <=> Phosphate + Xanthosine (EC 3.1.3.5)

Scenario: GDP to GTP
  H2O + ATP => PPi + AMP + H+ (EC 3.6.1.8)
  ATP + AMP <=> 2 ADP (EC 2.7.4.3)
  H2O + AMP => ribose-5-phosphate + Adenine (EC 3.2.2.4)
  H2O + H+ + Adenine => NH3 + HYXN (EC 3.5.4.2)
  PPi + IMP <=> PRPP + HYXN (EC 2.4.2.8)
  PPi + AMP <=> PRPP + Adenine (EC 2.4.2.7, 2.4.2.8)
  PPi + GMP <=> PRPP + Guanine (EC 2.4.2.22, 2.4.2.7, 2.4.2.8)
  H2O + H+ + Guanine <=> NH3 + XAN (EC 3.5.4.3)
  PPi + XMP <=> PRPP + XAN (EC 2.4.2.22, 2.4.2.8)
  H2O + Xanthosine <=> D-Ribose + XAN (EC 3.2.2.1, 3.2.2.8)
  H2O + Adenosine <=> D-Ribose + Adenine (EC 3.2.2.1, 3.2.2.7, 3.2.2.8)
  Phosphate + Adenosine <=> Adenine + Ribose 1-phosphate (EC 2.4.2.1)
  Phosphate + Inosine <=> HYXN + Ribose 1-phosphate (EC 2.4.2.1, 2.4.2.15)
  H2O + Inosine <=> D-Ribose + HYXN (EC 3.2.2.1, 3.2.2.2, 3.2.2.8)
  H2O + Guanosine <=> D-Ribose + Guanine (EC 3.2.2.1, 3.2.2.8)
  Phosphate + Deoxyguanosine <=> Guanine + deoxyribose-1-phosphate (EC 2.4.2.1, 2.4.2.4)
  Phosphate + Guanosine <=> Guanine + Ribose 1-phosphate (EC 2.4.2.1, 2.4.2.15)
  Phosphate + Xanthosine <=> XAN + Ribose 1-phosphate (EC 2.4.2.-, 2.4.2.1)
  H2O + AMP => Phosphate + Adenosine (EC 3.1.3.5)
  ATP + Adenosine <=> ADP + AMP + H+ (EC 2.7.1.20, 2.7.1.74)
  ATP + GDP <=> ADP + GTP (EC 2.7.4.6)
  GTP + L-Aspartate + IMP <=> Phosphate + GDP + 2 H+ + Adenylosuccinate (EC 6.3.4.4)
  Adenylosuccinate <=> AMP + Fumarate (EC 4.3.2.2)
  H2O + 3'-AMP <=> Phosphate + Adenosine (EC 3.1.3.6)
  H2O + H+ + Adenosine => NH3 + Inosine (EC 3.5.4.4)
  ATP + Inosine <=> ADP + H+ + IMP (EC 2.7.1.73)
  H2O + IMP <=> Phosphate + Inosine (EC 3.1.3.5, 3.1.3.99)
  H2O + dGTP <=> Deoxyguanosine + Triphosphate (EC 3.1.5.1)
  ATP + Deoxyguanosine <=> ADP + H+ + dGMP (EC 2.7.1.113)
  H2O + dGMP => Phosphate + Deoxyguanosine (EC 3.1.3.5)
  H2O + Gp <=> Phosphate + Guanosine (EC 3.1.3.6)
  ATP + Guanosine <=> ADP + H+ + GMP (EC 2.7.1.73)
  H2O + GMP <=> Phosphate + Guanosine (EC 3.1.3.5)
  H2O + NAD + IMP <=> NADH + H+ + XMP (EC 1.1.1.205)
  ATP + NH3 + XMP => PPi + AMP + 2 H+ + GMP (EC 6.3.4.1, 6.3.5.2)
  NADP + NH3 + IMP => NADPH + 2 H+ + GMP (EC 1.6.6.8, 1.7.1.7)
  H2O + ATP + L-Glutamine + XMP => PPi + AMP + L-Glutamate + 2 H+ + GMP (EC 6.3.5.2)
  ATP + dAMP <=> ADP + dADP (EC 2.7.4.11, 2.7.4.3)
  H2O + dAMP => Phosphate + Deoxyadenosine (EC 3.1.3.5)
  ATP + Deoxyadenosine <=> ADP + H+ + dAMP (EC 2.7.1.76)
  ATP + dGMP <=> ADP + dGDP (EC 2.7.4.12, 2.7.4.8)
  H2O + H+ + Deoxyadenosine => NH3 + Deoxyinosine (EC 3.5.4.4)
  Phosphate + Deoxyinosine <=> HYXN + deoxyribose-1-phosphate (EC 2.4.2.1, 2.4.2.4)
  Phosphate + Deoxyadenosine <=> Adenine + deoxyribose-1-phosphate (EC 2.4.2.1)
  H2O + XMP <=> Phosphate + Xanthosine (EC 3.1.3.5)

Scenario: GMP to GDP
  H2O + ATP => PPi + AMP + H+ (EC 3.6.1.8)
  ATP + AMP <=> 2 ADP (EC 2.7.4.3)
  H2O + AMP => ribose-5-phosphate + Adenine (EC 3.2.2.4)
  H2O + H+ + Adenine => NH3 + HYXN (EC 3.5.4.2)
  PPi + IMP <=> PRPP + HYXN (EC 2.4.2.8)
  PPi + AMP <=> PRPP + Adenine (EC 2.4.2.7, 2.4.2.8)
  H2O + Adenosine <=> D-Ribose + Adenine (EC 3.2.2.1, 3.2.2.7, 3.2.2.8)
  Phosphate + Adenosine <=> Adenine + Ribose 1-phosphate (EC 2.4.2.1)
  Phosphate + Inosine <=> HYXN + Ribose 1-phosphate (EC 2.4.2.1, 2.4.2.15)
  H2O + Inosine <=> D-Ribose + HYXN (EC 3.2.2.1, 3.2.2.2, 3.2.2.8)
  H2O + Guanosine <=> D-Ribose + Guanine (EC 3.2.2.1, 3.2.2.8)
  H2O + H+ + Guanine <=> NH3 + XAN (EC 3.5.4.3)
  PPi + XMP <=> PRPP + XAN (EC 2.4.2.22, 2.4.2.8)
  H2O + Xanthosine <=> D-Ribose + XAN (EC 3.2.2.1, 3.2.2.8)
  Phosphate + Xanthosine <=> XAN + Ribose 1-phosphate (EC 2.4.2.-, 2.4.2.1)
  Phosphate + Guanosine <=> Guanine + Ribose 1-phosphate (EC 2.4.2.1, 2.4.2.15)
  Phosphate + Deoxyguanosine <=> Guanine + deoxyribose-1-phosphate (EC 2.4.2.1, 2.4.2.4)
  Phosphate + Deoxyadenosine <=> Adenine + deoxyribose-1-phosphate (EC 2.4.2.1)
  Phosphate + Deoxyinosine <=> HYXN + deoxyribose-1-phosphate (EC 2.4.2.1, 2.4.2.4)
  H2O + AMP => Phosphate + Adenosine (EC 3.1.3.5)
  ATP + Adenosine <=> ADP + AMP + H+ (EC 2.7.1.20, 2.7.1.74)
  ATP + GDP <=> ADP + GTP (EC 2.7.4.6)
  GTP + L-Aspartate + IMP <=> Phosphate + GDP + 2 H+ + Adenylosuccinate (EC 6.3.4.4)
  Adenylosuccinate <=> AMP + Fumarate (EC 4.3.2.2)
  ATP + GMP <=> ADP + GDP (EC 2.7.4.8)
  H2O + 3'-AMP <=> Phosphate + Adenosine (EC 3.1.3.6)
  H2O + H+ + Adenosine => NH3 + Inosine (EC 3.5.4.4)
  ATP + Inosine <=> ADP + H+ + IMP (EC 2.7.1.73)
  H2O + IMP <=> Phosphate + Inosine (EC 3.1.3.5, 3.1.3.99)
  H2O + dGTP <=> Deoxyguanosine + Triphosphate (EC 3.1.5.1)
  ATP + Deoxyguanosine <=> ADP + H+ + dGMP (EC 2.7.1.113)
  H2O + dGMP => Phosphate + Deoxyguanosine (EC 3.1.3.5)
  H2O + Gp <=> Phosphate + Guanosine (EC 3.1.3.6)
  H2O + NAD + IMP <=> NADH + H+ + XMP (EC 1.1.1.205)
  H2O + XMP <=> Phosphate + Xanthosine (EC 3.1.3.5)
  ATP + dAMP <=> ADP + dADP (EC 2.7.4.11, 2.7.4.3)
  H2O + dAMP => Phosphate + Deoxyadenosine (EC 3.1.3.5)
  ATP + Deoxyadenosine <=> ADP + H+ + dAMP (EC 2.7.1.76)
  ATP + dGMP <=> ADP + dGDP (EC 2.7.4.12, 2.7.4.8)
  H2O + H+ + Deoxyadenosine => NH3 + Deoxyinosine (EC 3.5.4.4)

Scenario: GMP to Guanine (5 paths)
  ATP + AMP <=> 2 ADP (EC 2.7.4.3)
  H2O + AMP => ribose-5-phosphate + Adenine (EC 3.2.2.4)
  H2O + H+ + Adenine => NH3 + HYXN (EC 3.5.4.2)
  PPi + IMP <=> PRPP + HYXN (EC 2.4.2.8)
  PPi + AMP <=> PRPP + Adenine (EC 2.4.2.7, 2.4.2.8)
  PPi + GMP <=> PRPP + Guanine (EC 2.4.2.22, 2.4.2.7, 2.4.2.8)
  H2O + H+ + Guanine <=> NH3 + XAN (EC 3.5.4.3)
  PPi + XMP <=> PRPP + XAN (EC 2.4.2.22, 2.4.2.8)
  H2O + Xanthosine <=> D-Ribose + XAN (EC 3.2.2.1, 3.2.2.8)
  H2O + Adenosine <=> D-Ribose + Adenine (EC 3.2.2.1, 3.2.2.7, 3.2.2.8)
  Phosphate + Adenosine <=> Adenine + Ribose 1-phosphate (EC 2.4.2.1)
  Phosphate + Inosine <=> HYXN + Ribose 1-phosphate (EC 2.4.2.1, 2.4.2.15)
  H2O + Inosine <=> D-Ribose + HYXN (EC 3.2.2.1, 3.2.2.2, 3.2.2.8)
  H2O + Guanosine <=> D-Ribose + Guanine (EC 3.2.2.1, 3.2.2.8)
  Phosphate + Deoxyguanosine <=> Guanine + deoxyribose-1-phosphate (EC 2.4.2.1, 2.4.2.4)
  Phosphate + Guanosine <=> Guanine + Ribose 1-phosphate (EC 2.4.2.1, 2.4.2.15)
  Phosphate + Xanthosine <=> XAN + Ribose 1-phosphate (EC 2.4.2.-, 2.4.2.1)
  H2O + AMP => Phosphate + Adenosine (EC 3.1.3.5)
  ATP + Adenosine <=> ADP + AMP + H+ (EC 2.7.1.20, 2.7.1.74)
  ATP + GDP <=> ADP + GTP (EC 2.7.4.6)
  GTP + L-Aspartate + IMP <=> Phosphate + GDP + 2 H+ + Adenylosuccinate (EC 6.3.4.4)
  Adenylosuccinate <=> AMP + Fumarate (EC 4.3.2.2)
  H2O + 3'-AMP <=> Phosphate + Adenosine (EC 3.1.3.6)
  H2O + H+ + Adenosine => NH3 + Inosine (EC 3.5.4.4)
  ATP + Inosine <=> ADP + H+ + IMP (EC 2.7.1.73)
  H2O + IMP <=> Phosphate + Inosine (EC 3.1.3.5, 3.1.3.99)
  H2O + dGTP <=> Deoxyguanosine + Triphosphate (EC 3.1.5.1)
  ATP + Deoxyguanosine <=> ADP + H+ + dGMP (EC 2.7.1.113)
  H2O + dGMP => Phosphate + Deoxyguanosine (EC 3.1.3.5)
  H2O + Gp <=> Phosphate + Guanosine (EC 3.1.3.6)
  ATP + Guanosine <=> ADP + H+ + GMP (EC 2.7.1.73)
  ATP + GMP <=> ADP + GDP (EC 2.7.4.8)
  H2O + NAD + IMP <=> NADH + H+ + XMP (EC 1.1.1.205)
  H2O + XMP <=> Phosphate + Xanthosine (EC 3.1.3.5)
  H2O + GMP <=> Phosphate + Guanosine (EC 3.1.3.5)
  ATP + dAMP <=> ADP + dADP (EC 2.7.4.11, 2.7.4.3)
  H2O + dAMP => Phosphate + Deoxyadenosine (EC 3.1.3.5)
  ATP + Deoxyadenosine <=> ADP + H+ + dAMP (EC 2.7.1.76)
  ATP + dGMP <=> ADP + dGDP (EC 2.7.4.12, 2.7.4.8)
  H2O + H+ + Deoxyadenosine => NH3 + Deoxyinosine (EC 3.5.4.4)
  Phosphate + Deoxyinosine <=> HYXN + deoxyribose-1-phosphate (EC 2.4.2.1, 2.4.2.4)
  Phosphate + Deoxyadenosine <=> Adenine + deoxyribose-1-phosphate (EC 2.4.2.1)

Scenario: IMP to AMP
  H2O + ATP => PPi + AMP + H+ (EC 3.6.1.8)
  ATP + AMP <=> 2 ADP (EC 2.7.4.3)
  H2O + AMP => ribose-5-phosphate + Adenine (EC 3.2.2.4)
  H2O + H+ + Adenine => NH3 + HYXN (EC 3.5.4.2)
  PPi + IMP <=> PRPP + HYXN (EC 2.4.2.8)
  PPi + AMP <=> PRPP + Adenine (EC 2.4.2.7, 2.4.2.8)
  PPi + XMP <=> PRPP + XAN (EC 2.4.2.22, 2.4.2.8)
  PPi + GMP <=> PRPP + Guanine (EC 2.4.2.22, 2.4.2.7, 2.4.2.8)
  H2O + H+ + Guanine <=> NH3 + XAN (EC 3.5.4.3)
  H2O + Xanthosine <=> D-Ribose + XAN (EC 3.2.2.1, 3.2.2.8)
  H2O + Adenosine <=> D-Ribose + Adenine (EC 3.2.2.1, 3.2.2.7, 3.2.2.8)
  Phosphate + Adenosine <=> Adenine + Ribose 1-phosphate (EC 2.4.2.1)
  Phosphate + Inosine <=> HYXN + Ribose 1-phosphate (EC 2.4.2.1, 2.4.2.15)
  H2O + Inosine <=> D-Ribose + HYXN (EC 3.2.2.1, 3.2.2.2, 3.2.2.8)
  H2O + Guanosine <=> D-Ribose + Guanine (EC 3.2.2.1, 3.2.2.8)
  Phosphate + Deoxyguanosine <=> Guanine + deoxyribose-1-phosphate (EC 2.4.2.1, 2.4.2.4)
  Phosphate + Guanosine <=> Guanine + Ribose 1-phosphate (EC 2.4.2.1, 2.4.2.15)
  Phosphate + Xanthosine <=> XAN + Ribose 1-phosphate (EC 2.4.2.-, 2.4.2.1)
  H2O + AMP => Phosphate + Adenosine (EC 3.1.3.5)
  ATP + Adenosine <=> ADP + AMP + H+ (EC 2.7.1.20, 2.7.1.74)
  ATP + NH3 + XMP => PPi + AMP + 2 H+ + GMP (EC 6.3.4.1, 6.3.5.2)
  H2O + GMP <=> Phosphate + Guanosine (EC 3.1.3.5)
  ATP + Guanosine <=> ADP + H+ + GMP (EC 2.7.1.73)
  H2O + ATP + L-Glutamine + XMP => PPi + AMP + L-Glutamate + 2 H+ + GMP (EC 6.3.5.2)
  H2O + 3'-AMP <=> Phosphate + Adenosine (EC 3.1.3.6)
  H2O + H+ + Adenosine => NH3 + Inosine (EC 3.5.4.4)
  ATP + Inosine <=> ADP + H+ + IMP (EC 2.7.1.73)
  H2O + IMP <=> Phosphate + Inosine (EC 3.1.3.5, 3.1.3.99)
  H2O + dGTP <=> Deoxyguanosine + Triphosphate (EC 3.1.5.1)
  ATP + Deoxyguanosine <=> ADP + H+ + dGMP (EC 2.7.1.113)
  H2O + dGMP => Phosphate + Deoxyguanosine (EC 3.1.3.5)
  H2O + Gp <=> Phosphate + Guanosine (EC 3.1.3.6)
  H2O + XMP <=> Phosphate + Xanthosine (EC 3.1.3.5)
  Adenylosuccinate <=> AMP + Fumarate (EC 4.3.2.2)
  NADP + NH3 + IMP => NADPH + 2 H+ + GMP (EC 1.6.6.8, 1.7.1.7)
  GTP + L-Aspartate + IMP <=> Phosphate + GDP + 2 H+ + Adenylosuccinate (EC 6.3.4.4)
  ATP + dAMP <=> ADP + dADP (EC 2.7.4.11, 2.7.4.3)
  H2O + dAMP => Phosphate + Deoxyadenosine (EC 3.1.3.5)
  ATP + Deoxyadenosine <=> ADP + H+ + dAMP (EC 2.7.1.76)
  ATP + dGMP <=> ADP + dGDP (EC 2.7.4.12, 2.7.4.8)
  H2O + H+ + Deoxyadenosine => NH3 + Deoxyinosine (EC 3.5.4.4)
  Phosphate + Deoxyinosine <=> HYXN + deoxyribose-1-phosphate (EC 2.4.2.1, 2.4.2.4)
  Phosphate + Deoxyadenosine <=> Adenine + deoxyribose-1-phosphate (EC 2.4.2.1)

Scenario: IMP to GMP (2 paths)
  H2O + ATP => PPi + AMP + H+ (EC 3.6.1.8)
  ATP + AMP <=> 2 ADP (EC 2.7.4.3)
  H2O + AMP => ribose-5-phosphate + Adenine (EC 3.2.2.4)
  H2O + H+ + Adenine => NH3 + HYXN (EC 3.5.4.2)
  H2O + Inosine <=> D-Ribose + HYXN (EC 3.2.2.1, 3.2.2.2, 3.2.2.8)
  H2O + Adenosine <=> D-Ribose + Adenine (EC 3.2.2.1, 3.2.2.7, 3.2.2.8)
  PPi + AMP <=> PRPP + Adenine (EC 2.4.2.7, 2.4.2.8)
  PPi + GMP <=> PRPP + Guanine (EC 2.4.2.22, 2.4.2.7, 2.4.2.8)
  H2O + H+ + Guanine <=> NH3 + XAN (EC 3.5.4.3)
  PPi + XMP <=> PRPP + XAN (EC 2.4.2.22, 2.4.2.8)
  H2O + Xanthosine <=> D-Ribose + XAN (EC 3.2.2.1, 3.2.2.8)
  H2O + Guanosine <=> D-Ribose + Guanine (EC 3.2.2.1, 3.2.2.8)
  Phosphate + Deoxyguanosine <=> Guanine + deoxyribose-1-phosphate (EC 2.4.2.1, 2.4.2.4)
  Phosphate + Guanosine <=> Guanine + Ribose 1-phosphate (EC 2.4.2.1, 2.4.2.15)
  Phosphate + Adenosine <=> Adenine + Ribose 1-phosphate (EC 2.4.2.1)
  Phosphate + Inosine <=> HYXN + Ribose 1-phosphate (EC 2.4.2.1, 2.4.2.15)
  Phosphate + Xanthosine <=> XAN + Ribose 1-phosphate (EC 2.4.2.-, 2.4.2.1)
  H2O + AMP => Phosphate + Adenosine (EC 3.1.3.5)
  ATP + Adenosine <=> ADP + AMP + H+ (EC 2.7.1.20, 2.7.1.74)
  Adenylosuccinate <=> AMP + Fumarate (EC 4.3.2.2)
  H2O + NAD + IMP <=> NADH + H+ + XMP (EC 1.1.1.205)
  ATP + NH3 + XMP => PPi + AMP + 2 H+ + GMP (EC 6.3.4.1, 6.3.5.2)
  ATP + GMP <=> ADP + GDP (EC 2.7.4.8)
  NADP + NH3 + IMP => NADPH + 2 H+ + GMP (EC 1.6.6.8, 1.7.1.7)
  H2O + GMP <=> Phosphate + Guanosine (EC 3.1.3.5)
  ATP + Guanosine <=> ADP + H+ + GMP (EC 2.7.1.73)
  H2O + 3'-AMP <=> Phosphate + Adenosine (EC 3.1.3.6)
  H2O + H+ + Adenosine => NH3 + Inosine (EC 3.5.4.4)
  H2O + dGTP <=> Deoxyguanosine + Triphosphate (EC 3.1.5.1)
  ATP + Deoxyguanosine <=> ADP + H+ + dGMP (EC 2.7.1.113)
  H2O + dGMP => Phosphate + Deoxyguanosine (EC 3.1.3.5)
  H2O + Gp <=> Phosphate + Guanosine (EC 3.1.3.6)
  H2O + ATP + L-Glutamine + XMP => PPi + AMP + L-Glutamate + 2 H+ + GMP (EC 6.3.5.2)
  ATP + dAMP <=> ADP + dADP (EC 2.7.4.11, 2.7.4.3)
  H2O + dAMP => Phosphate + Deoxyadenosine (EC 3.1.3.5)
  ATP + Deoxyadenosine <=> ADP + H+ + dAMP (EC 2.7.1.76)
  ATP + dGMP <=> ADP + dGDP (EC 2.7.4.12, 2.7.4.8)
  H2O + H+ + Deoxyadenosine => NH3 + Deoxyinosine (EC 3.5.4.4)
  Phosphate + Deoxyinosine <=> HYXN + deoxyribose-1-phosphate (EC 2.4.2.1, 2.4.2.4)
  Phosphate + Deoxyadenosine <=> Adenine + deoxyribose-1-phosphate (EC 2.4.2.1)
  H2O + XMP <=> Phosphate + Xanthosine (EC 3.1.3.5)

Scenario: IMP to Hypoxanthine (paths 1, 2, 3, 4, 5)
  H2O + ATP => PPi + AMP + H+ (EC 3.6.1.8)
  ATP + AMP <=> 2 ADP (EC 2.7.4.3)
  H2O + AMP => ribose-5-phosphate + Adenine (EC 3.2.2.4)
  H2O + H+ + Adenine => NH3 + HYXN (EC 3.5.4.2)
  PPi + IMP <=> PRPP + HYXN (EC 2.4.2.8)
  PPi + AMP <=> PRPP + Adenine (EC 2.4.2.7, 2.4.2.8)
  PPi + XMP <=> PRPP + XAN (EC 2.4.2.22, 2.4.2.8)
  PPi + GMP <=> PRPP + Guanine (EC 2.4.2.22, 2.4.2.7, 2.4.2.8)
  H2O + H+ + Guanine <=> NH3 + XAN (EC 3.5.4.3)
  H2O + Xanthosine <=> D-Ribose + XAN (EC 3.2.2.1, 3.2.2.8)
  H2O + Adenosine <=> D-Ribose + Adenine (EC 3.2.2.1, 3.2.2.7, 3.2.2.8)
  Phosphate + Adenosine <=> Adenine + Ribose 1-phosphate (EC 2.4.2.1)
  Phosphate + Inosine <=> HYXN + Ribose 1-phosphate (EC 2.4.2.1, 2.4.2.15)
  H2O + Inosine <=> D-Ribose + HYXN (EC 3.2.2.1, 3.2.2.2, 3.2.2.8)
  H2O + Guanosine <=> D-Ribose + Guanine (EC 3.2.2.1, 3.2.2.8)
  Phosphate + Deoxyguanosine <=> Guanine + deoxyribose-1-phosphate (EC 2.4.2.1, 2.4.2.4)
  Phosphate + Guanosine <=> Guanine + Ribose 1-phosphate (EC 2.4.2.1, 2.4.2.15)
  Phosphate + Xanthosine <=> XAN + Ribose 1-phosphate (EC 2.4.2.-, 2.4.2.1)
  H2O + AMP => Phosphate + Adenosine (EC 3.1.3.5)
  ATP + Adenosine <=> ADP + AMP + H+ (EC 2.7.1.20, 2.7.1.74)
  Adenylosuccinate <=> AMP + Fumarate (EC 4.3.2.2)
  ATP + NH3 + XMP => PPi + AMP + 2 H+ + GMP (EC 6.3.4.1, 6.3.5.2)
  ATP + GMP <=> ADP + GDP (EC 2.7.4.8)
  H2O + ATP + L-Glutamine + XMP => PPi + AMP + L-Glutamate + 2 H+ + GMP (EC 6.3.5.2)
  H2O + GMP <=> Phosphate + Guanosine (EC 3.1.3.5)
  ATP + Guanosine <=> ADP + H+ + GMP (EC 2.7.1.73)
  H2O + 3'-AMP <=> Phosphate + Adenosine (EC 3.1.3.6)
  H2O + H+ + Adenosine => NH3 + Inosine (EC 3.5.4.4)
  ATP + Inosine <=> ADP + H+ + IMP (EC 2.7.1.73)
  H2O + IMP <=> Phosphate + Inosine (EC 3.1.3.5, 3.1.3.99)
  H2O + dGTP <=> Deoxyguanosine + Triphosphate (EC 3.1.5.1)
  ATP + Deoxyguanosine <=> ADP + H+ + dGMP (EC 2.7.1.113)
  H2O + dGMP => Phosphate + Deoxyguanosine (EC 3.1.3.5)
  H2O + Gp <=> Phosphate + Guanosine (EC 3.1.3.6)
  H2O + XMP <=> Phosphate + Xanthosine (EC 3.1.3.5)
  NADP + NH3 + IMP => NADPH + 2 H+ + GMP (EC 1.6.6.8, 1.7.1.7)
  ATP + dAMP <=> ADP + dADP (EC 2.7.4.11, 2.7.4.3)
  H2O + dAMP => Phosphate + Deoxyadenosine (EC 3.1.3.5)
  ATP + Deoxyadenosine <=> ADP + H+ + dAMP (EC 2.7.1.76)
  ATP + dGMP <=> ADP + dGDP (EC 2.7.4.12, 2.7.4.8)
  H2O + H+ + Deoxyadenosine => NH3 + Deoxyinosine (EC 3.5.4.4)
  Phosphate + Deoxyinosine <=> HYXN + deoxyribose-1-phosphate (EC 2.4.2.1, 2.4.2.4)
  Phosphate + Deoxyadenosine <=> Adenine + deoxyribose-1-phosphate (EC 2.4.2.1)

Scenario: IMP to Hypoxanthine (path 6)
  ATP + AMP <=> 2 ADP (EC 2.7.4.3)
  H2O + AMP => ribose-5-phosphate + Adenine (EC 3.2.2.4)
  H2O + H+ + Adenine => NH3 + HYXN (EC 3.5.4.2)
  PPi + IMP <=> PRPP + HYXN (EC 2.4.2.8)
  PPi + AMP <=> PRPP + Adenine (EC 2.4.2.7, 2.4.2.8)
  PPi + XMP <=> PRPP + XAN (EC 2.4.2.22, 2.4.2.8)
  PPi + GMP <=> PRPP + Guanine (EC 2.4.2.22, 2.4.2.7, 2.4.2.8)
  H2O + H+ + Guanine <=> NH3 + XAN (EC 3.5.4.3)
  H2O + Xanthosine <=> D-Ribose + XAN (EC 3.2.2.1, 3.2.2.8)
  H2O + Adenosine <=> D-Ribose + Adenine (EC 3.2.2.1, 3.2.2.7, 3.2.2.8)
  Phosphate + Adenosine <=> Adenine + Ribose 1-phosphate (EC 2.4.2.1)
  Phosphate + Inosine <=> HYXN + Ribose 1-phosphate (EC 2.4.2.1, 2.4.2.15)
  H2O + Inosine <=> D-Ribose + HYXN (EC 3.2.2.1, 3.2.2.2, 3.2.2.8)
  H2O + Guanosine <=> D-Ribose + Guanine (EC 3.2.2.1, 3.2.2.8)
  Phosphate + Deoxyguanosine <=> Guanine + deoxyribose-1-phosphate (EC 2.4.2.1, 2.4.2.4)
  Phosphate + Guanosine <=> Guanine + Ribose 1-phosphate (EC 2.4.2.1, 2.4.2.15)
  Phosphate + Xanthosine <=> XAN + Ribose 1-phosphate (EC 2.4.2.-, 2.4.2.1)
  H2O + AMP => Phosphate + Adenosine (EC 3.1.3.5)
  H2O + H+ + Adenosine => NH3 + Inosine (EC 3.5.4.4)
  ATP + Inosine <=> ADP + H+ + IMP (EC 2.7.1.73)
  H2O + IMP <=> Phosphate + Inosine (EC 3.1.3.5, 3.1.3.99)
  Adenylosuccinate <=> AMP + Fumarate (EC 4.3.2.2)
  H2O + ATP + L-Glutamine + XMP => PPi + AMP + L-Glutamate + 2 H+ + GMP (EC 6.3.5.2)
  ATP + GMP <=> ADP + GDP (EC 2.7.4.8)
  ATP + dAMP <=> ADP + dADP (EC 2.7.4.11, 2.7.4.3)
  H2O + dGTP <=> Deoxyguanosine + Triphosphate (EC 3.1.5.1)
  H2O + dGMP => Phosphate + Deoxyguanosine (EC 3.1.3.5)
  H2O + dAMP => Phosphate + Deoxyadenosine (EC 3.1.3.5)
  H2O + H+ + Deoxyadenosine => NH3 + Deoxyinosine (EC 3.5.4.4)
  Phosphate + Deoxyinosine <=> HYXN + deoxyribose-1-phosphate (EC 2.4.2.1, 2.4.2.4)
  Phosphate + Deoxyadenosine <=> Adenine + deoxyribose-1-phosphate (EC 2.4.2.1)
  ATP + dGMP <=> ADP + dGDP (EC 2.7.4.12, 2.7.4.8)
  H2O + XMP <=> Phosphate + Xanthosine (EC 3.1.3.5)
  NADP + NH3 + IMP => NADPH + 2 H+ + GMP (EC 1.6.6.8, 1.7.1.7)
  H2O + GMP <=> Phosphate + Guanosine (EC 3.1.3.5)
  ATP + Guanosine <=> ADP + H+ + GMP (EC 2.7.1.73)

Scenarios: dADP to dAMP; dGDP to dGMP
  H2O + ATP => PPi + AMP + H+ (EC 3.6.1.8)
  ATP + AMP <=> 2 ADP (EC 2.7.4.3)
  H2O + AMP => ribose-5-phosphate + Adenine (EC 3.2.2.4)
  H2O + H+ + Adenine => NH3 + HYXN (EC 3.5.4.2)
  PPi + IMP <=> PRPP + HYXN (EC 2.4.2.8)
  PPi + AMP <=> PRPP + Adenine (EC 2.4.2.7, 2.4.2.8)
  PPi + GMP <=> PRPP + Guanine (EC 2.4.2.22, 2.4.2.7, 2.4.2.8)
  H2O + H+ + Guanine <=> NH3 + XAN (EC 3.5.4.3)
  PPi + XMP <=> PRPP + XAN (EC 2.4.2.22, 2.4.2.8)
  H2O + Xanthosine <=> D-Ribose + XAN (EC 3.2.2.1, 3.2.2.8)
  H2O + Adenosine <=> D-Ribose + Adenine (EC 3.2.2.1, 3.2.2.7, 3.2.2.8)
  Phosphate + Adenosine <=> Adenine + Ribose 1-phosphate (EC 2.4.2.1)
  Phosphate + Inosine <=> HYXN + Ribose 1-phosphate (EC 2.4.2.1, 2.4.2.15)
  H2O + Inosine <=> D-Ribose + HYXN (EC 3.2.2.1, 3.2.2.2, 3.2.2.8)
  H2O + Guanosine <=> D-Ribose + Guanine (EC 3.2.2.1, 3.2.2.8)
  Phosphate + Deoxyguanosine <=> Guanine + deoxyribose-1-phosphate (EC 2.4.2.1, 2.4.2.4)
  Phosphate + Guanosine <=> Guanine + Ribose 1-phosphate (EC 2.4.2.1, 2.4.2.15)
  Phosphate + Xanthosine <=> XAN + Ribose 1-phosphate (EC 2.4.2.-, 2.4.2.1)
  H2O + AMP => Phosphate + Adenosine (EC 3.1.3.5)
  ATP + Adenosine <=> ADP + AMP + H+ (EC 2.7.1.20, 2.7.1.74)
  ATP + GDP <=> ADP + GTP (EC 2.7.4.6)
  GTP + L-Aspartate + IMP <=> Phosphate + GDP + 2 H+ + Adenylosuccinate (EC 6.3.4.4)
  Adenylosuccinate <=> AMP + Fumarate (EC 4.3.2.2)
  H2O + 3'-AMP <=> Phosphate + Adenosine (EC 3.1.3.6)
  H2O + H+ + Adenosine => NH3 + Inosine (EC 3.5.4.4)
  ATP + Inosine <=> ADP + H+ + IMP (EC 2.7.1.73)
  H2O + IMP <=> Phosphate + Inosine (EC 3.1.3.5, 3.1.3.99)
  H2O + dGTP <=> Deoxyguanosine + Triphosphate (EC 3.1.5.1)
  ATP + Deoxyguanosine <=> ADP + H+ + dGMP (EC 2.7.1.113)
  H2O + dGMP => Phosphate + Deoxyguanosine (EC 3.1.3.5)
  H2O + Gp <=> Phosphate + Guanosine (EC 3.1.3.6)
  ATP + Guanosine <=> ADP + H+ + GMP (EC 2.7.1.73)
  ATP + GMP <=> ADP + GDP (EC 2.7.4.8)
  H2O + NAD + IMP <=> NADH + H+ + XMP (EC 1.1.1.205)
  ATP + NH3 + XMP => PPi + AMP + 2 H+ + GMP (EC 6.3.4.1, 6.3.5.2)
  H2O + GMP <=> Phosphate + Guanosine (EC 3.1.3.5)
  NADP + NH3 + IMP => NADPH + 2 H+ + GMP (EC 1.6.6.8, 1.7.1.7)
  H2O + ATP + L-Glutamine + XMP => PPi + AMP + L-Glutamate + 2 H+ + GMP (EC 6.3.5.2)
  ATP + dAMP <=> ADP + dADP (EC 2.7.4.11, 2.7.4.3)
  H2O + dAMP => Phosphate + Deoxyadenosine (EC 3.1.3.5)
  ATP + Deoxyadenosine <=> ADP + H+ + dAMP (EC 2.7.1.76)
  ATP + dGMP <=> ADP + dGDP (EC 2.7.4.12, 2.7.4.8)
  H2O + H+ + Deoxyadenosine => NH3 + Deoxyinosine (EC 3.5.4.4)
  Phosphate + Deoxyinosine <=> HYXN + deoxyribose-1-phosphate (EC 2.4.2.1, 2.4.2.4)
  Phosphate + Deoxyadenosine <=> Adenine + deoxyribose-1-phosphate (EC 2.4.2.1)
  H2O + XMP <=> Phosphate + Xanthosine (EC 3.1.3.5)